Dolichyl beta-D-glucosyl phosphate (cpd11831) in ModelSEED biochemistry

formula C31H54O9P, charge -1, mass 601.0

KEGG C01246; BiGG dolpglc

Formed in:
- UDP-glucose + Dolichyl phosphate <=> UDP + Dolichyl beta-D-glucosyl phosphate (rxn05914, EC 2.4.1.117)
- Dolichyl beta-D-glucosyl phosphate [inside] <=> Dolichyl beta-D-glucosyl phosphate [outside] (rxn32965)
Consumed in:
- H2O + Dolichyl beta-D-glucosyl phosphate <=> D-Glucose + H+ + Dolichyl phosphate (rxn05915, EC 3.1.4.48)
- H2O + Dolichyl beta-D-glucosyl phosphate <=> H+ + beta-D-Glucose + Dolichyl phosphate (rxn15104, EC 3.1.4.48)
- H2O + Dolichyl beta-D-glucosyl phosphate <=> H+ + Dolichyl phosphate + alpha-D-Glucose (rxn15105, EC 3.1.4.48)
- Dolichyl beta-D-glucosyl phosphate + G00007 <=> Dolichyl phosphate + G10598 (rxn31306, EC 2.4.1.-)
- Dolichyl beta-D-glucosyl phosphate + G10598 <=> Dolichyl phosphate + G10599 (rxn31307, EC 2.4.1.-)
- Dolichyl beta-D-glucosyl phosphate + G10599 <=> Dolichyl phosphate + G00008 (rxn31308, EC 2.4.1.-)
- Dolichyl beta-D-glucosyl phosphate + PP-Dol(-a1)GlcNAc(4-b1)GlcNAc(4-b1)Man[(6-a1)Man[(6-a1)Man(2-a1)Man](3-a1)Man(2-a1)Man](3-a1)Man(2-a1)Man(2-a1)Man <=> H+ + Dolichyl phosphate + PP-Dol(-a1)GlcNAc(4-b1)GlcNAc(4-b1)Man[(6-a1)Man[(6-a1)Man(2-a1)Man](3-a1)Man(2-a1)Man](3-a1)Man(2-a1)Man(2-a1)Man(3-a1)Glc (rxn35288)
- Dolichyl beta-D-glucosyl phosphate + PP-Dol(-a1)GlcNAc(4-b1)GlcNAc(4-b1)Man[(6-a1)Man[(6-a1)Man(2-a1)Man](3-a1)Man(2-a1)Man](3-a1)Man(2-a1)Man(2-a1)Man(3-a1)Glc <=> H+ + Dolichyl phosphate + PP-Dol(-a1)GlcNAc(4-b1)GlcNAc(4-b1)Man[(6-a1)Man[(6-a1)Man(2-a1)Man](3-a1)Man(2-a1)Man](3-a1)Man(2-a1)Man(2-a1)Man(3-a1)Glc(3-a1)Glc (rxn35289)
- Dolichyl beta-D-glucosyl phosphate + PP-Dol(-a1)GlcNAc(4-b1)GlcNAc(4-b1)Man[(6-a1)Man[(6-a1)Man(2-a1)Man](3-a1)Man(2-a1)Man](3-a1)Man(2-a1)Man(2-a1)Man(3-a1)Glc(3-a1)Glc <=> H+ + Dolichyl phosphate + PP-Dol(-a1)GlcNAc(4-b1)GlcNAc(4-b1)Man[(6-a1)Man[(6-a1)Man(2-a1)Man](3-a1)Man(2-a1)Man](3-a1)Man(2-a1)Man(2-a1)Man(3-a1)Glc(3-a1)Glc(2-a1)Glc (rxn35290)
- Dolichyl beta-D-glucosyl phosphate + alpha-D-Glc-(1->3)-alpha-D-Glc-(1->3)-alpha-D-Man-(1->2)-alpha-D-Man-(1->2)-alpha-D-Man-(1->3)-[alpha-D-Man-(1->2)-alpha-D-Man-(1->3)-[alpha-D-Man-(1->2)-alpha-D-Man-(1->6)]-alpha-D-Man-(1->6)]-beta-D-Man-(1->4)-beta-D-GlcNAc-(1->4)-alpha-D-GlcNAc-diphosphodolichol <=> H+ + Dolichyl phosphate + alpha-D-Glc-(1->2)-alpha-D-Glc-(1->3)-alpha-D-Glc-(1->3)-alpha-D-Man-(1->2)-alpha-D-Man-(1->2)-alpha-D-Man-(1->3)-[alpha-D-Man-(1->2)-alpha-D-Man-(1->3)-[alpha-D-Man-(1->2)-alpha-D-Man-(1->6)]-alpha-D-Man-(1->6)]-beta-D-Man-(1->4)-beta-D-GlcNAc-(1->4)-alpha-D-GlcNAc-diphosphodolichol (rxn49889)
- Dolichyl beta-D-glucosyl phosphate + alpha-D-Man-(1->2)-alpha-D-Man-(1->2)-alpha-D-Man-(1->3)-[alpha-D-Man-(1->2)-alpha-D-Man-(1->3)-[alpha-D-Man-(1->2)-alpha-D-Man-(1->6)]-alpha-D-Man-(1->6)]-beta-D-Man-(1->4)-beta-D-GlcNAc-(1->4)-alpha-D-GlcNAc-diphosphodolichol <=> H+ + Dolichyl phosphate + alpha-D-Glc-(1->3)-alpha-D-Man-(1->2)-alpha-D-Man-(1->2)-alpha-D-Man-(1->3)-[alpha-D-Man-(1->2)-alpha-D-Man-(1->3)-[alpha-D-Man-(1->2)-alpha-D-Man-(1->6)]-alpha-D-Man-(1->6)]-beta-D-Man-(1->4)-beta-D-GlcNAc-(1->4)-alpha-D-GlcNAc-diphosphodolichol (rxn49972)
- Dolichyl beta-D-glucosyl phosphate + alpha-D-Glc-(1->3)-alpha-D-Man-(1->2)-alpha-D-Man-(1->2)-alpha-D-Man-(1->3)-[alpha-D-Man-(1->2)-alpha-D-Man-(1->3)-[alpha-D-Man-(1->2)-alpha-D-Man-(1->6)]-alpha-D-Man-(1->6)]-beta-D-Man-(1->4)-beta-D-GlcNAc-(1->4)-alpha-D-GlcNAc-diphosphodolichol <=> H+ + Dolichyl phosphate + alpha-D-Glc-(1->3)-alpha-D-Glc-(1->3)-alpha-D-Man-(1->2)-alpha-D-Man-(1->2)-alpha-D-Man-(1->3)-[alpha-D-Man-(1->2)-alpha-D-Man-(1->3)-[alpha-D-Man-(1->2)-alpha-D-Man-(1->6)]-alpha-D-Man-(1->6)]-beta-D-Man-(1->4)-beta-D-GlcNAc-(1->4)-alpha-D-GlcNAc-diphosphodolichol (rxn49996)
- Chenodiol + Dolichyl beta-D-glucosyl phosphate <=> H+ + Dolichyl phosphate + beta-D-glucosyl-(1->3)-O-chenodeoxycholate (rxn54612)